Kinetic measurements of one enzymatic reaction
Homo sapiens: N-acylneuraminate-9-phosphatase (EC 3.1.3.29), NANP (Q8TBE9). Source: Identification of the sequence encoding N-acetylneuraminate-9-phosphate phosphatase (PMID 16237198).
  forward direction
  values for wildtype polyHis tagged, pH 7.4, 37.0 °C: kcat/Km(Arabinose 5-phosphate) 31 M^-1 s^-1
Mus musculus: Phosphoric monoester hydrolases (EC 3.1.3), Mdp1 (Q9D967). Source: MDP-1: A novel eukaryotic magnesium-dependent phosphatase (PMID 10889041).
  forward direction; cofactor Mg2+; rate law Michaelis-Menten; recombinant; pH 5.5, 37 °C; Km(Arabinose 5-phosphate) 0.0011 ± 0.0003 M, concentration(Mg2+) 0.008 M, Vmax 16.5 s^-1

Reaction: H2O + Arabinose 5-phosphate <-> Phosphate + Arabinose (SABIO-RK)
MetaNetX Reaction: MNXR129684